Pathway figure: CD28 signaling motifs mediate co-stimulatory signaling to regulate T cell function
Paper: Advances in CAR optimization strategies based on CD28. Sijin Li, et al. Front Immunol. 2025;16(NA). PMC11966486, F1
Possible Homo sapiens genes, matched automatically to the figure's text: APC, CD86, CD80, CD28, VAV1, GRB2, ITK, LCK, IL2

Caption: CD28 signaling motifs mediate co-stimulatory signaling to regulate T cell function. After CD28 binds to ligands CD80 or CD86, different signaling motifs activate downstream signaling pathways by binding to specific protein kinases or bridging proteins, which can functionally complement TCR signaling
